MNXR146808: Folate transport via anion exchange

Reaction: PMF [side 1] + folate [side 1] + H2O [side 2] = PMF [side 2] + folate [side 2] + H2O [side 1]
Mass and charge balanced. Transport between compartments.
Compounds:
- PMF (MNXM01; mnx:PMF), H, charge 1, SMILES [H+]
- folate (MNXM617; chebi:62501), C19H17N7O6, charge -2, SMILES NC1=NC2=C(N=C(CNC3=CC=C(C(=O)N[C@@H](CCC(=O)[O-])C(=O)[O-])C=C3)C=N2)C(=O)N1
- H2O (WATER; mnx:WATER), H2O, charge 0, SMILES [H]O[H]

The same reaction in each source database:
- BiGG FOLt2 (Folate transport via anion exchange): Folate [cytosol] + Hydroxide ion HO [extracellular] = Hydroxide ion HO [cytosol] + Folate [extracellular]
- VMH FOLt2le: Folate [extracellular] + hydroxide ion [cytosol] => Folate [cytosol] + hydroxide ion [extracellular]
